Left side:
- (9Z,12Z)-octadecadienoate [linoleate]: CHEBI:30245; formula C18H31O2, charge -1; SMILES CCCCC/C=C\C/C=C\CCCCCCCC(=O)[O-]
- O2 [dioxygen]: CHEBI:15379; formula O2, charge 0; SMILES O=O
Right side:
- 9-hydroperoxy-(10E,12Z)-octadecadienoate [9-HPODE(1−)]: CHEBI:146293; formula C18H31O4, charge -1; SMILES CCCCC/C=C\C=C\C(CCCCCCCC(=O)[O-])OO
Reaction SMILES (left to right): CCCCC/C=C\C/C=C\CCCCCCCC(=O)[O-].O=O>>CCCCC/C=C\C=C\C(CCCCCCCC(=O)[O-])OO
Status: approved, chemically balanced.

Literature: PMID:27435673

These participants make up RHEA:63316: (9Z,12Z)-octadecadienoate + O2 = 9-hydroperoxy-(10E,12Z)-octadecadienoate
General form of 2 reaction(s):
- (9Z,12Z)-octadecadienoate + O2 = (9S)-hydroperoxy-(10E,12Z)-octadecadienoate (RHEA:30291)
- (9Z,12Z)-octadecadienoate + O2 = (9R)-hydroperoxy-(10E,12Z)-octadecadienoate (RHEA:31691)
